CRT10 (SGD:S000005424)
Organism: Saccharomyces cerevisiae S288C
Type: Gene Ontology causal activity model

Annotated activities:
- CRT10 has no recorded molecular function [GO_REF:0000015]
- CRT10 acts in nonfunctional rRNA decay (input URS000061F377_559292) [PMID 25534857]
Other statements:
- CRT10 has no recorded location [GO_REF:0000015]